Organism: Bos taurus
Type: enzyme
General function: Involved in heparin binding

Associated metabolites:
Heparin

Protein: Glycoprotein (Transmembrane) nmb (gene GPNMB, UniProt Q2TA04, BMDBP01381)